Dnm2: innate immunity interactions
Curated in InnateDB. Organism: Mus musculus.

- Dnm2 interacts with Ppp2ca (physical association). pull down, fibroblast, embryonic fibroblast cell line, PMID 17163575
- Eed interacts with Dnm2 (physical association). coimmunoprecipitation, stem cell, embryo, PMID 24457600; affinity chromatography technology, PMID 24457600